RGS10: innate immunity interactions
Curated in InnateDB. Organism: Homo sapiens.

APP interacts with RGS10 (physical association). protein array, PMID 21832049